The interaction between S-nitrosylation of Ras and other targets of S-nitrosylation in neuronal cells
Regulation of Ras Signaling by S-Nitrosylation. Sónia Simão, et al. Antioxidants (Basel). 2023 Aug;12(8). PMC10451275, F4

Proposed model for the interaction between S-nitrosylation of Ras and other targets of S-nitrosylation in neuronal cells. Ras can be activated following the stimulation of RTK with the consequent transduction of three main signaling pathways: RalGEF, PI3K and MAPK. Ras can also be activated by S-nitrosylation, independent of the stimulation of the RTK. In this case, several members of the PI3K and MAPK cascades are also S-nitrosylated. S-nitrosylation of RalGEF elements in neuronal cells are not known. S-Nitrosylation of 14-3-3 proteins enhances the ERK1/2 MAPK signaling by interacting with the most upstream protein, Raf. S-Nitrosylation of PEBP-1 releases its inhibitory effect upon the Raf/MEK1/2/ERK1/2, promoting the activation of this pathway. hnRNP K S-nitrosylation also contributes to the activation of this MAPK signaling by interacting with ERK1/2. S-Nitrosylated PTEN is signaled to degradation via the UPS, promoting the activation of the Akt cascade. S-Nitrosylation of Akt results in a diminished proliferation of cells. AKT: protein kinase B (PKB), ERK1/2: extracellular signal-related kinases 1 and 2, GDP: guanosine diphosphate, GTP: guanosine triphosphate, hnRNP K: heterogeneous nuclear ribonucleoprotein K, MEK1/2: mitogen-activated protein kinase kinase 1 and 2, NF-kB: nuclear factor kappa B, NO: nitric oxide, NOS: nitric oxide synthase, PEBP-1: phosphatidylethanolamine binding protein 1, PI3K: phosphoinositide-3 kinase, PTEN: phosphatase and tensin homolog, RTK: receptor tyrosine kinase. Arrows (→) in the figure means activation and this symbol (⊥) means blockade

Possible Homo sapiens genes, matched automatically to the figure's text: OPN1MW, OPN1MW2, OPN1MW3, KRAS, HRAS, NRAS, PTEN, NFKB1, MTG1, SKIL, SBNO2, SBNO1, NOS1, NOS2, NOS3, PIK3CA, PIK3CB, PIK3CD, PIK3CG, PIK3R3, PIK3R4, PIK3R5, PIK3R6, PIK3R1, PIK3R2, ZHX2, ARAF, BRAF, RAF1, AKT1, AKT2, AKT3, MAP2K2, MAP2K1, MAP2K7, PEBP1, EPHB2, MAPK1, MAPK3, RNPC3, HNRNPK, HMBS, HNRNPC, HNRNPDL
